SynGO synapse annotation of Hnrnpk
Organism: Rattus norvegicus
Type: Gene Ontology causal activity model
Rationale: The mEPSC frequency is reduced upon hnRNP K silencing, indicating reduced pre-synaptic transmission. Note that the dendritic length, the number of dentiric branches and the number of spines is also affected.. Experimental description: All experiments were performed on dissociated hippocampal neurons prepared from **rat embryos**

Annotated activities:
1. activity of Hnrnpk [PMID 24990929]
   part of: modulation of chemical synaptic transmission (occurs in glutamatergic synapse (part of hippocampal formation)) [PMID 24990929]

Gene products: Hnrnpk